SynGO synapse annotation of Cttn
GO-CAM causal activity model. Organism: Rattus norvegicus.
Rationale: Using a validated antibody this paper describes that cortactin, a protein implicated in actin nucleation and branching, is expressed in hippocampal CA1 neurons and is enriched in dendritic spines. Here it concentrates in the core of the spine. Together with evidence that cortactin binds F-actin through its amino-terminal acidic region (see e.g. PMID 11018051) and that removal of this domain abrogates spine targeting (PMID 14684878), suggests that cortactin is enriched in spines by binding to F-actin.. Experimental description: from M&M: "Experiments were performed on adult (3-5 months old) male Sprague Dawley rats from Charles River (Raleigh, NC)."

Annotated activities:
1. activity of Cttn [confocal microscopy, electron microscopy, immunodetection assay: PMID 15548644]
   occurs in: postsynapse (part of glutamatergic synapse (part of hippocampal formation)) [PMID 15548644]

Gene products: Cttn